iKS1317 (BioModels BIOMD0000001087): Purine metabolism
Organism: an unnamed organism
88 reactions and 87 genes.
The model assigns no subsystems; reactions are grouped by the KEGG pathway of their KEGG reaction, so a group may be only a fragment of its pathway.

reaction | equation | compartment | EC | gene rule | PMID
adenosine hydrolase | Adenosine + H2O -> Adenine + D-Ribose | cytoplasm | 3.2.2.8 | SCH63.26 | -
adenine phosphoribosyltransferase | Adenine + 5-Phospho-alpha-D-ribose 1-diphosphate -> AMP + Diphosphate | cytoplasm | 2.4.2.7 | SCO1514 | -
purine-nucleoside phosphorylase (Adenosine) | Adenosine + Phosphate <-> Adenine + alpha-D-Ribose 1-phosphate | cytoplasm | 2.4.2.1 | SCK13.09c | -
purine-nucleoside phosphorylase (Deoxyadenosine) | Deoxyadenosine + Phosphate <-> 2-Deoxy-D-ribose 1-phosphate + Adenine | cytoplasm | 2.4.2.1 | SCK13.09c | -
purine-nucleoside phosphorylase (Deoxyguanosine) | Deoxyguanosine + Phosphate <-> 2-Deoxy-D-ribose 1-phosphate + Guanine | cytoplasm | 2.4.2.1, 2.4.2.4 | SCK13.09c or deoA | -
purine-nucleoside phosphorylase (Deoxyinosine) | Deoxyinosine + Phosphate <-> 2-Deoxy-D-ribose 1-phosphate + Hypoxanthine | cytoplasm | 2.4.2.1, 2.4.2.4 | SCK13.09c or deoA | -
hypoxanthine dehydrogenase | H2O + Hypoxanthine + Nicotinamide adenine dinucleotide -> H+ + Nicotinamide adenine dinucleotide - reduced + Xanthine | cytoplasm | 1.17.1.4 | (2SCK31.31 and 2SCK31.32) or (SCF15.10 and SCF15.11 and SCO0691) or (2SCG38.25c and 2SCG38.26c and 2SCG38.27c) | -
purine-nucleoside phosphorylase (Xanthosine) | Phosphate + Xanthosine <-> alpha-D-Ribose 1-phosphate + Xanthine | cytoplasm | 2.4.2.1 | SCK13.09c | -
phosphopentomutase | alpha-D-Ribose 1-phosphate <-> alpha-D-Ribose 5-phosphate | cytoplasm | 5.4.2.7 | pgm | -
phosphoribosylpyrophosphate synthetase | ATP + alpha-D-Ribose 5-phosphate <-> AMP + H+ + 5-Phospho-alpha-D-ribose 1-diphosphate | cytoplasm | 2.7.6.1 | SCO0782 or SCO3123 | -
guanine phosphoribosyltransferase | Guanine + 5-Phospho-alpha-D-ribose 1-diphosphate -> GMP + Diphosphate | cytoplasm | 2.4.2.7, 2.4.2.8 | SCO1514 or SCO3405 | -
guanylate kinase (GMP:ATP, irreversible) | ATP + GMP -> ADP + GDP | cytoplasm | 2.7.4.8 | gmk | -
hypoxanthine phosphoribosyltransferase (Hypoxanthine) | Hypoxanthine + 5-Phospho-alpha-D-ribose 1-diphosphate -> IMP + Diphosphate | cytoplasm | 2.4.2.8 | SCO3405 | -
adenylosuccinate synthase | L-Aspartate + GTP + IMP -> N6-(1,2-Dicarboxyethyl)-AMP + GDP + 2 H+ + Phosphate | cytoplasm | 6.3.4.4 | SCO3629 | -
adenylsuccinate lyase | N6-(1,2-Dicarboxyethyl)-AMP <-> AMP + Fumarate | cytoplasm | 4.3.2.2 | SCO1254 | -
adenylosuccinate lyase | (S)-2-[5-Amino-1-(5-phospho-D-ribosyl)imidazole-4-carboxamido]succinate <-> 5-Amino-1-(5-Phospho-D-ribosyl)imidazole-4-carboxamide + Fumarate | cytoplasm | 4.3.2.2 | SCO1254 | -
phosphoribosylaminoimidazolecarboxamide formyltransferase | 10-Formyltetrahydrofolate + 5-Amino-1-(5-Phospho-D-ribosyl)imidazole-4-carboxamide <-> 5-Formamido-1-(5-phospho-D-ribosyl)imidazole-4-carboxamide + 5,6,7,8-Tetrahydrofolate | cytoplasm | 2.1.2.3 | purH | -
IMP cyclohydrolase | H2O + IMP <-> 5-Formamido-1-(5-phospho-D-ribosyl)imidazole-4-carboxamide | cytoplasm | 3.5.4.10 | purH | -
phosphoribosylglycinamide formyltransferase | 10-Formyltetrahydrofolate + N1-(5-Phospho-D-ribosyl)glycinamide <-> N2-Formyl-N1-(5-phospho-D-ribosyl)glycinamide + H+ + 5,6,7,8-Tetrahydrofolate | cytoplasm | 2.1.2.2 | purN | -
phosphoribosylformylglycinamidine synthase | ATP + N2-Formyl-N1-(5-phospho-D-ribosyl)glycinamide + L-Glutamine + H2O -> ADP + 2-(Formamido)-N1-(5-phospho-D-ribosyl)acetamidine + L-Glutamate + H+ + Phosphate | cytoplasm | 6.3.5.3 | SCD25.13 and SCO4078 and SCO4079 | -
phosphoribosylaminoimidazole synthase | ATP + 2-(Formamido)-N1-(5-phospho-D-ribosyl)acetamidine -> ADP + 5-amino-1-(5-phospho-D-ribosyl)imidazole + 2 H+ + Phosphate | cytoplasm | 6.3.3.1 | SCO4087 | -
phosphoribosylaminoimidazole carboxylase | 5-amino-1-(5-phospho-D-ribosyl)imidazole + CO2 <-> 5-amino-1-(5-phospho-D-ribosyl)imidazole-4-carboxylate + H+ | cytoplasm | 4.1.1.21 | SCO3059 and SCO3060 | -
phosphoribosylaminoimidazolesuccinocarboxamide synthase | 5-amino-1-(5-phospho-D-ribosyl)imidazole-4-carboxylate + L-Aspartate + ATP -> (S)-2-[5-Amino-1-(5-phospho-D-ribosyl)imidazole-4-carboxamido]succinate + ADP + H+ + Phosphate | cytoplasm | 6.3.2.6 | hemH | -
IMP dehydrogenase | H2O + IMP + Nicotinamide adenine dinucleotide -> H+ + Nicotinamide adenine dinucleotide - reduced + Xanthosine 5'-phosphate | cytoplasm | 1.1.1.205 | (SCO4770 and SCD63.03) or SCO1461 | -
GMP synthase | ATP + L-Glutamine + H2O + Xanthosine 5'-phosphate -> AMP + L-Glutamate + GMP + 2 H+ + Diphosphate | cytoplasm | 6.3.5.2 | guaA | -
Xanthosine-5'-phosphate:ammonia ligase (AMP-forming) | ATP + Ammonium + Xanthosine 5'-phosphate -> AMP + GMP + 2 H+ + Diphosphate | cytoplasm | 6.3.5.2 | guaA | -
glutamine phosphoribosyldiphosphate amidotransferase | L-Glutamine + H2O + 5-Phospho-alpha-D-ribose 1-diphosphate -> L-Glutamate + Diphosphate + 5-Phospho-beta-D-ribosylamine | cytoplasm | 2.4.2.14 | SCO4086 | -
phosphoribosylglycinamide synthase | ATP + Glycine + 5-Phospho-beta-D-ribosylamine <-> ADP + N1-(5-Phospho-D-ribosyl)glycinamide + H+ + Phosphate | cytoplasm | 6.3.4.13 | SCO4068 | -
Adenine phosphoribosyltransferase | 5-Amino-4-imidazolecarboxyamide + 5-Phospho-alpha-D-ribose 1-diphosphate -> 5-Amino-1-(5-Phospho-D-ribosyl)imidazole-4-carboxamide + Diphosphate | cytoplasm | 2.4.2.7 | SCO1514 | -
Xanthine-guanine phosphoribosyltransferase | 5-Phospho-alpha-D-ribose 1-diphosphate + Xanthine -> Diphosphate + Xanthosine 5'-phosphate | cytoplasm | 2.4.2.8 | SCO3405 | -
purine-nucleoside phosphorylase (Guanosine) | Guanosine + Phosphate <-> Guanine + alpha-D-Ribose 1-phosphate | cytoplasm | 2.4.2.1 | SCK13.09c | -
purine-nucleoside phosphorylase (Inosine) | Inosine + Phosphate <-> Hypoxanthine + alpha-D-Ribose 1-phosphate | cytoplasm | 2.4.2.1 | SCK13.09c | -
xanthine dehydrogenase | H2O + Nicotinamide adenine dinucleotide + Xanthine -> H+ + Nicotinamide adenine dinucleotide - reduced + Urate | cytoplasm | 1.17.1.4 | (2SCK31.31 and 2SCK31.32) or (SCF15.11 and SCO0691) or (2SCG38.25c and 2SCG38.26c) | -
urate:oxygen oxidoreductase | H2O + O2 + Urate <-> 5-Hydroxyisourate + Hydrogen peroxide | cytoplasm | 1.7.3.3 | SCO6211 | -
5-hydroxyisourate amidohydrolase | 5-Hydroxyisourate + H2O <-> H+ + 5-Hydroxy-2-oxo-4-ureido-2,5-dihydro-1H-imidazole-5-carboxylate | cytoplasm | 3.5.2.17 | SC2G5.31 | -
5-hydroxy-2-oxo-4-ureido-2,5-dihydro-1H-imidazole-5-carboxylate carboxy-lyase [(S)-allantoin-forming] | H+ + 5-Hydroxy-2-oxo-4-ureido-2,5-dihydro-1H-imidazole-5-carboxylate <-> Allantoin + CO2 | cytoplasm | 4.1.1.97 | SC2G5.30 | -
allantoinase | Allantoin + H2O -> Allantoate + H+ | cytoplasm | 3.5.2.5 | SCAH10.12 | -
allantoate amidohydrolase | Allantoate + H2O + 2 H+ -> CO2 + Ammonium + (S)-Ureidoglycine | cytoplasm | - | - | -
Ureidoglycine aminohydrolase | H2O + (S)-Ureidoglycine <-> Ammonium + (-)-Ureidoglycolate | cytoplasm | 3.5.3.9 | - | -
Ureidoglycolate hydrolase | H2O + 2 H+ + (-)-Ureidoglycolate -> CO2 + Glyoxylate + 2 Ammonium | cytoplasm | 3.5.3.19 | - | -
allantoicase | Allantoate + H2O -> (-)-Ureidoglycolate + Urea | cytoplasm | 3.5.3.4 | SCAH10.13 | -
urease | H2O + 2 H+ + Urea -> CO2 + 2 Ammonium | cytoplasm | 3.5.1.5 | (ureC and ureB and ureA) or (ureAB and ureC) | -
GTP diphosphokinase | ATP + GTP -> AMP + Guanosine 3'-diphosphate 5'-triphosphate + H+ | cytoplasm | 2.7.6.5 | SCO1513 or SC4H2.15 | -
guanosine-5'-triphosphate,3'-diphosphate diphosphatase | Guanosine 3'-diphosphate 5'-triphosphate + H2O -> H+ + Phosphate + Guanosine 3',5'-bis(diphosphate) | cytoplasm | 3.6.1.11, 3.6.1.40 | SCE41.02c or SCE7.15c | -
guanosine-3',5'-bis(diphosphate) 3'-diphosphatase | H2O + Guanosine 3',5'-bis(diphosphate) -> GDP + Diphosphate | cytoplasm | 3.1.7.2 | SCO1513 or SC4H2.15 | -
pyruvate kinase | ADP + H+ + Phosphoenolpyruvate -> ATP + Pyruvate | cytoplasm | 2.7.1.40 | SCO2014 or SCO5423 | -
2',3'-cyclic-nucleotide phosphodiesterase (AMP) | 2',3'-Cyclic AMP + H2O -> 3'-AMP + H+ | extracellular | 3.1.4.16 | SC7H2.29 | -
3'-nucleotidase (AMP) | 3'-AMP + H2O -> Adenosine + Phosphate | extracellular | 3.1.3.6 | SC7H2.29 | -
2',3'-cyclic-nucleotide phosphodiesterase (GMP) | 2',3'-Cyclic GMP + H2O -> 3'-GMP + H+ | extracellular | 3.1.4.16 | SC7H2.29 | -
3'-nucleotidase (GMP) | 3'-GMP + H2O -> Guanosine + Phosphate | extracellular | 3.1.3.6 | SC7H2.29 | -
Adenosine deaminase | Adenosine + H2O + H+ -> Inosine + Ammonium | cytoplasm | 3.5.4.4 | SCC77.13c or SCO4644 or 2SCK8.27 or SC6A9.05 or SCO7268 | -
Inosine hydrolase | H2O + Inosine -> Hypoxanthine + D-Ribose | cytoplasm | 3.2.2.8 | SCH63.26 | -
adenylate kinase | AMP + ATP <-> 2 ADP | cytoplasm | 2.7.4.3 | adk | -
adenylate cyclase | ATP -> cAMP + Diphosphate | cytoplasm | 4.6.1.1 | SCO4928 | -
3',5'-cyclic-nucleotide phosphodiesterase | cAMP + H2O -> AMP + H+ | cytoplasm | 3.1.4.53 | SC9B1.22c | -
adenosine kinase | Adenosine + ATP -> ADP + AMP + H+ | cytoplasm | 2.7.1.20 | SC6G10.31c | -
ADPribose diphosphatase | ADPribose + H2O -> AMP + 2 H+ + alpha-D-Ribose 5-phosphate | cytoplasm | 3.6.1.13 | SCI51.15c | -
Deoxyadenosine deaminase | Deoxyadenosine + H2O + H+ -> Deoxyinosine + Ammonium | cytoplasm | 3.5.4.4 | SCC77.13c or SCO4644 or 2SCK8.27 or SC6A9.05 or SCO7268 | -
deoxyadenylate kinase | ATP + dAMP <-> ADP + dADP | cytoplasm | 2.7.4.3 | adk | -
nucleoside-diphosphate kinase (ATP:dADP) | ATP + dADP <-> ADP + dATP | cytoplasm | 2.7.4.6 | ndk | -
guanylate cyclase | GTP -> 3',5'-Cyclic GMP + Diphosphate | cytoplasm | 4.6.1.1 | SCO4928 | -
3',5'-cyclic-nucleotide phosphodiesterase | 3',5'-Cyclic GMP + H2O -> GMP + H+ | cytoplasm | 3.1.4.35 | SC9B1.22c | -
nucleoside-diphosphate kinase (ATP:GDP) | ATP + GDP <-> ADP + GTP | cytoplasm | 2.7.4.6 | ndk | -
5'-nucleotidase (XMP) | H2O + Xanthosine 5'-phosphate -> Phosphate + Xanthosine | extracellular | 3.1.3.5 | SCD84.19 | -
5'-nucleotidase (IMP) | H2O + IMP -> Inosine + Phosphate | extracellular | 3.1.3.5 | SCD84.19 | -
5'-nucleotidase (dAMP) | dAMP + H2O -> Deoxyadenosine + Phosphate | extracellular | 3.1.3.5 | SCD84.19 | -
5'-nucleotidase (AMP) | AMP + H2O -> Adenosine + Phosphate | extracellular | 3.1.3.5 | SCD84.19 | -
5'-nucleotidase (dGMP) | dGMP + H2O -> Deoxyguanosine + Phosphate | extracellular | 3.1.3.5 | SCD84.19 | -
5'-nucleotidase (GMP) | GMP + H2O -> Guanosine + Phosphate | extracellular | 3.1.3.5 | SCD84.19 | -
nucleoside-triphosphatase (ATP) | ATP + H2O -> ADP + H+ + Phosphate | cytoplasm | 3.6.1.3 | SCO0006 | -
nucleoside-triphosphatase (GTP) | GTP + H2O -> GDP + H+ + Phosphate | cytoplasm | 3.6.5.4 | SCO5586 | -
Nucleoside triphosphate pyrophosphorylase (ditp) | dITP + H2O -> dIMP + H+ + Diphosphate | cytoplasm | 3.6.1.66 | SCE19A.02c or SCE41.09c | -
Nucleoside triphosphate pyrophosphorylase (xtp) | H2O + XTP -> H+ + Diphosphate + Xanthosine 5'-phosphate | cytoplasm | 3.6.1.66 | SCE19A.02c or SCE41.09c | -
Nucleoside triphosphate pyrophosphorylase (gtp) | GTP + H2O -> GMP + H+ + Diphosphate | cytoplasm | 3.6.1.8 | SCE41.09c | -
Nucleoside triphosphate pyrophosphorylase (atp) | ATP + H2O -> AMP + H+ + Diphosphate | cytoplasm | 3.6.1.8 | SCE41.09c | -
ribonucleoside-diphosphate reductase (ADP) | ADP + Reduced thioredoxin -> dADP + H2O + Oxidized thioredoxin | cytoplasm | 1.17.4.1 | ((SCO5225 and SCO5226) or nrdJ) and (SCO0885 or SCO3889 or SCO5419 or SCO5438) | -
ribonucleoside-diphosphate reductase (GDP) | GDP + Reduced thioredoxin -> dGDP + H2O + Oxidized thioredoxin | cytoplasm | 1.17.4.1 | ((SCO5225 and SCO5226) or nrdJ) and (SCO0885 or SCO3889 or SCO5419 or SCO5438) | -
deoxyguanylate kinase (dGMP:ATP) | ATP + dGMP <-> ADP + dGDP | cytoplasm | 2.7.4.8 | gmk | -
nucleoside-diphosphate kinase (ATP:dGDP) | ATP + dGDP <-> ADP + dGTP | cytoplasm | 2.7.4.6 | ndk | -
Nucleoside triphosphate pyrophosphorylase (dgtp) | dGTP + H2O -> dGMP + H+ + Diphosphate | cytoplasm | 6.1.1.14 | SCE41.09c | -
Nucleoside triphosphate tripolyhydrolase | dGTP + H2O -> Deoxyguanosine + Inorganic triphosphate | cytoplasm | 3.1.5.1 | SC7A8.09c | -
Xanthosine hydrolase | H2O + Xanthosine -> D-Ribose + Xanthine | cytoplasm | 3.2.2.1 | SCH63.26 | -
ATP synthase (four protons for one ATP) | ADP [cytoplasm] + 4 H+ [extracellular] + Phosphate [cytoplasm] <-> ATP [cytoplasm] + H2O [cytoplasm] + 3 H+ [cytoplasm] | several | 3.6.3.14 | SCO5369 and SCO5368 and SCO5367 and atpC and SCO5373 and SCO5372 and SCO5371 and SCO5370 and SCO5366 | -
ATP:sulfate adenylyltransferase | ATP + H+ + Sulfate <-> Adenosine 5'-phosphosulfate + Diphosphate | cytoplasm | 2.7.7.4 | SCO6097 and SCO6098 | -
adenylyl-sulfate kinase | Adenosine 5'-phosphosulfate + ATP -> ADP + H+ + 3'-Phosphoadenylyl sulfate | cytoplasm | 2.7.1.25 | SCO6099 | -
nucleoside-diphosphate kinase (ATP:IDP) | ATP + IDP <-> ADP + ITP | cytoplasm | 2.7.4.6 | ndk | -
nucleoside-triphosphatase (ITP) | H2O + ITP -> H+ + IDP + Phosphate | cytoplasm | 3.6.1.5 | SC1A9.13 | -
Nucleoside triphosphate pyrophosphorylase (itp) | H2O + ITP -> H+ + IMP + Diphosphate | cytoplasm | 3.6.1.66 | SCE19A.02c or SCE41.09c | -